Pathway figure: Major mechanisms of epidermal growth factor receptor resistance to epidermal growth factor receptor-tyrosine kinase inhibitors in lung cancer cell
Paper: Epidermal growth factor receptor tyrosine kinase inhibitors for non-small cell lung cancer. Kazuhiro Asami, et al. World J Clin Oncol. 2014 Oct 10;5(4):646-659. PMC4129529, F2
Automatic matches of the figure's words to Homo sapiens gene names (unchecked): EGFR, ERBB3

Caption: Major mechanisms of epidermal growth factor receptor resistance to epidermal growth factor receptor-tyrosine kinase inhibitors in lung cancer cell. Secondary epidermal growth factor receptor (EGFR) T790M mutation prevents binding of first-generation EGFR-tyrosine kinase inhibitors (TKIs), including gefitinib and erlotinib to EGFR, resulting in cancer cell survival (A). Afatinib inhibits the ATP-binding site of the tyrosine kinase associated with EGFR T790M, leading to apoptosis of cancer cell. MET amplification has been shown to confer resistance to EGFR-TKIs by activating phosphorylation of ErbB3 with activating of the PI3K/AKT pathway, resulting in cancer cell survival (B).
